A compound

Properties
* Formula: C36H63N12O6
* Exact mass: 759.4994
* Mol weight: 759.96

Classification
* Natural toxins > Venoms > Spider venoms > Argiopinins

The compound described above: Argiopinin I
KEGG compound C20093

Cross-references
* CAS: 117233-41-7
* PubChem: 135626553
* ChEBI: 144397
